Possible Homo sapiens genes, matched automatically to the figure's text: TBX2, TGFB2, BMPR1A, HAS2, BMP2, BMP4

Caption: Model of Tbx2 function for the EC formation in the AVC. The mTbx2 misexpression induces expression of Has2; thereby, driving the synthesis and deposition of HA and/or cardiac jelly through the heart. Misexpressed Tbx2 signals also promoted expression of Tgfβ2 gene that supports the induction of EMT in the ventricles and atria. In the normal heart development, Tbx2 works as one of the important factor to induce expansion of ECM and EMT under the Bmp2/4-Smad signaling pathway. Bmp signals also directly to the En through the Bmpr1a.
Paper: T-box 2, a mediator of Bmp-Smad signaling, induced hyaluronan synthase 2 and Tgfβ2 expression and endocardial cushion formation. Manabu Shirai, et al. Proc Natl Acad Sci U S A. 2009 Nov 3;106(44):18604-18609. PMC2773962, F6
Pathway figure: Model of Tbx2 function for the EC formation in the AVC
